Curated chemical-gene interactions, Comparative Toxicogenomics Database
Organism: Mus musculus

The compound results in increased expression of protein:
- Slc18a2, Slc6a3 (PMID 10499361)
- Th (PMID 16112329)

The compound results in increased expression of mRNA:
- Slc18a2, Slc6a3 (PMID 18577399)

Interactions in context:
- the compound binds to and results in increased activity of NR1I2 protein (PMID 21115097)
- the compound promotes the reaction [SLC6A3 protein results in increased uptake of Dopamine] (PMID 11294980)

Compound: Heptachlor (MeSH D006533)
